Organism: Homo sapiens
Source: GPCRdb, functional category of intercellular communication
Parent category: receptor

Members (6):
LPAR1, LPAR2, LPAR3, LPAR4, LPAR5, LPAR6

Category: class a rhodopsin lipid lysophospholipid lpa